Molecular Comparison of Imatinib-Naïve and Resistant Gastrointestinal Stromal Tumors: Differentially Expressed microRNAs and mRNAs
Molecular Comparison of Imatinib-Naïve and Resistant Gastrointestinal Stromal Tumors: Differentially Expressed microRNAs and mRNAs. Azadeh Amirnasr, et al. Cancers (Basel). 2019 Jun;11(6):882. PMC6627192

Ingenuity Pathway Analysis indicates the relation between genes differentially expressed between imatinib-naïve (IM-n) and imatinib-resistant (IM-r) gastrointestinal stromal tumor (GIST) samples. The 352 significant differentially expressed genes between IM-r and IM-n GIST samples were used as input for an Ingenuity Pathway Analysis (IPA). The depicted IPA networks illustrate and visualize associations between the genes. (A) IPA network highlighting cell cycle related, differentially expressed genes. (B) IPA network highlighting CDK1, AURKB, and FOXM1 interactions. Green and red shading indicates relatively low and high expression in the IM-r samples. See for an extended symbol legend.

Automatic matches of the figure's words to Homo sapiens gene names (unchecked): CASP12, TSC22D3, CDK7, SHCBP1, CASP1, CASP2, CDC6, CASP14, CASP5, CASP6, CASP3, CASP4, RORA, AHR, CCNE2, RBL1, CDKN3, CEP55, CCNA2, GMNN, CCND1, CCND2, CCND3, CCNA1, CASP9, CASP10, GINS1, E2F7, JUN, JUNB, JUND, KIF23, MARK1, MCM10, MECOM, MT2A, NUSAP1, PRR11, DOCK7, E2F8, CASP8, CCNE1, CASP7
